ACTN4: innate immunity interactions
Curated in InnateDB. Organism: Homo sapiens.

- ACTN3 interacts with ACTN4 (physical association). two hybrid, PMID 25416956
- BMP7 interacts with ACTN4 (physical association). two hybrid, PMID 25416956
- ISG15 physically interacts with ACTN4 (physical interaction). coimmunoprecipitation, epithelial cell, cervical cancer cell line, PMID 16009940
- MYOZ2 interacts with ACTN4 (physical association). two hybrid, PMID 25416956
- NOS3 interacts with ACTN4 (physical association). two hybrid, PMID 18180332; coimmunoprecipitation, endothelial cell, saphenous vein endothelium, PMID 18180332
- WAS interacts with ACTN4 (physical association). coimmunoprecipitation, epithelial cell, cervical carcinoma cell, PMID 24872192